Organism: Homo sapiens
Source: UniProt tissue, tissue

Members (4):
EFEMP1, PCDH15, RCBTB1, TBK1

Category: Nerve fiber layer